Left side:
- 1,2-diheptadecanoyl-sn-glycero-3-phosphoethanolamine [1,2-diheptadecanoyl-sn-glycero-3-phosphoethanolamine zwitterion]: CHEBI:138218; formula C39H78NO8P, charge 0; SMILES CCCCCCCCCCCCCCCCC(=O)OC[C@H](COP(=O)([O-])OCC[NH3+])OC(=O)CCCCCCCCCCCCCCCC
- 1-(9Z-octadecenoyl)-2-hexadecanoyl-sn-glycero-3-phosphocholine [1-oleoyl-2-palmitoyl-sn-glycero-3-phosphocholine]: CHEBI:74667; formula C42H82NO8P, charge 0; SMILES CCCCCCCC/C=C\CCCCCCCC(=O)OC[C@H](COP(=O)([O-])OCC[N+](C)(C)C)OC(=O)CCCCCCCCCCCCCCC
Right side:
- 1,2-diheptadecanoyl-sn-glycero-3-phospho-N-(9Z-octadecenoyl)-ethanolamine [N-oleoyl-1,2-diheptadecanoyl-sn-glycero-3-phosphoethanolamine(1−)]: CHEBI:138222; formula C57H109NO9P, charge -1; SMILES CCCCCCCC/C=C\CCCCCCCC(=O)NCCOP(=O)([O-])OC[C@@H](COC(=O)CCCCCCCCCCCCCCCC)OC(=O)CCCCCCCCCCCCCCCC
- 2-hexadecanoyl-sn-glycero-3-phosphocholine [2-palmitoyl-sn-glycero-3-phosphocholine]: CHEBI:76078; formula C24H50NO7P, charge 0; SMILES CCCCCCCCCCCCCCCC(=O)O[C@H](CO)COP(=O)([O-])OCC[N+](C)(C)C
- H(+) [hydron]: CHEBI:15378; formula H, charge 1; SMILES [H+]
Reaction SMILES (left to right): CCCCCCCCCCCCCCCCC(=O)OC[C@H](COP(=O)([O-])OCC[NH3+])OC(=O)CCCCCCCCCCCCCCCC.CCCCCCCC/C=C\CCCCCCCC(=O)OC[C@H](COP(=O)([O-])OCC[N+](C)(C)C)OC(=O)CCCCCCCCCCCCCCC>>CCCCCCCC/C=C\CCCCCCCC(=O)NCCOP(=O)([O-])OC[C@@H](COC(=O)CCCCCCCCCCCCCCCC)OC(=O)CCCCCCCCCCCCCCCC.CCCCCCCCCCCCCCCC(=O)O[C@H](CO)COP(=O)([O-])OCC[N+](C)(C)C.[H+]
Status: approved, chemically balanced.

Enzymes curated in Swiss-Prot (6 proteins, 4 organisms):
- Homo sapiens (Human): PLAAT3, Phospholipase A and acyltransferase 3 (P53816; physiological direction left-to-right; experimental; PMID:22605381); PLAAT2, Phospholipase A and acyltransferase 2 (Q9NWW9; physiological direction left-to-right; experimental; PMID:22605381); PLAAT4, Phospholipase A and acyltransferase 4 (Q9UL19; physiological direction left-to-right; experimental; PMID:22605381)
- Mus musculus (Mouse): Plaat3, Phospholipase A and acyltransferase 3 (Q8R3U1; physiological direction left-to-right; by similarity)
- Pongo abelii (Sumatran orangutan) (Pongo pygmaeus abelii): PLAAT3, Phospholipase A and acyltransferase 3 (Q5R611; physiological direction left-to-right; by similarity)
- Rattus norvegicus (Rat): Plaat3, Phospholipase A and acyltransferase 3 (P53817; physiological direction left-to-right; by similarity)

Literature: PMID:22605381

These participants make up RHEA:53528: 1,2-diheptadecanoyl-sn-glycero-3-phosphoethanolamine + 1-(9Z-octadecenoyl)-2-hexadecanoyl-sn-glycero-3-phosphocholine = 1,2-diheptadecanoyl-sn-glycero-3-phospho-N-(9Z-octadecenoyl)-ethanolamine + 2-hexadecanoyl-sn-glycero-3-phosphocholine + H(+)
Specific form of: a 1,2-diacyl-sn-glycero-3-phosphoethanolamine + a 1,2-diacyl-sn-glycero-3-phosphocholine = an N-acyl-1,2-diacyl-sn-glycero-3-phosphoethanolamine + a 2-acyl-sn-glycero-3-phosphocholine + H(+) (RHEA:45188)
